Type: protein
Organism: Homo sapiens

Curated causal relations that act on it:
Ub:E2 (complex: E2 conjugating enzyme, Ubiquitin) up-regulates the activity of [this protein] by ubiquitination.
  Evidence (PMID 34199813; Homo sapiens): The ubiquitination process is mediated sequentially by three classes of enzymes consisting of a Ub-activating enzyme E1, a Ub-conjugating enzyme E2, and a Ub ligase E3. Ub is first activated by E1 in an adenosine 5′-triphosphate (ATP)-dependent manner t

KLHL8 (Kelch-like protein 8) destabilizes [this protein] by binding.
  Evidence (PMID 19158078; Mus musculus, NIH-3T3 cell): We found that rapsyn was polyubiquitinated by KLHL8-containing E3 ligase, but not by KEAP1-containing E3 ligase, clearly indicating that rapsyn is a direct substrate of KLHL8-containing E3 ligase in mammals. We next examined the effect of KLHL-8 depletion on the ubiquitination of rapsyn by performing RNAi experiments in mammalian cells. We found that knockdown of KLHL8 in 3T3 cells reduced the level of rapsyn ubiquitination (Fig. 5C), again indicating that the maintenance mechanism for rapsyn stability is conserved in mammals.The in vitro ubiquitination of mammalian rapsyn by CUL3-containing E3 ligase and the effect of KLHL8 knockdown on the ubiquitination of rapsyn.

Cullin 3-RBX1-Skp1 (complex: RBX1, SKP1, CUL3) destabilizes [this protein] by ubiquitination.
  Evidence (PMID 19158078; Mus musculus, NIH-3T3 cell): We found that rapsyn was polyubiquitinated by KLHL8-containing E3 ligase, but not by KEAP1-containing E3 ligase, clearly indicating that rapsyn is a direct substrate of KLHL8-containing E3 ligase in mammals. We next examined the effect of KLHL-8 depletion on the ubiquitination of rapsyn by performing RNAi experiments in mammalian cells. We found that knockdown of KLHL8 in 3T3 cells reduced the level of rapsyn ubiquitination (Fig. 5C), again indicating that the maintenance mechanism for rapsyn stability is conserved in mammals.The in vitro ubiquitination of mammalian rapsyn by CUL3-containing E3 ligase and the effect of KLHL8 knockdown on the ubiquitination of rapsyn.

Regulated entity: RAPSN
Identifier: Q13702
Protein name: 43 kDa receptor-associated protein of the synapse